Ctrl (MGI:MGI:88558)
GO-CAM causal activity model. Organism: Mus musculus.

Annotated activities:
- Ctrl acts causally upstream of or within proteolysis (occurs in pancreas) [PMID 1820020]
- Ctrl has peptidase activity; occurs in pancreas [PMID 1820020]